mmp13a (ZFIN:ZDB-GENE-031202-2)
Organism: Danio rerio
Type: Gene Ontology causal activity model

Annotated activities:
- mmp13a.1 acts causally upstream of or within macrophage chemotaxis [PMID 18641354]